Reaction: O2 + Hexanoyl-CoA <-> H2O2 + trans-Hex-2-enoyl-CoA (SABIO-RK)
MetaNetX Reaction: MNXR127546
Rhea Reaction: 40311

Candida tropicalis: acyl-CoA oxidase (EC 1.3.3.6), POX2 (P11356), POX4 (P06598), POX5 (P08790). Source: Acyl-CoA oxidase from Candida tropicalis (PMID 518611).
  Hexanoyl-CoA + O2 => trans-Hex-2-enoyl-CoA + H2O2; cofactor FAD